Complex: chromatin silencing complex
Organism: Saccharomyces cerevisiae S288C
Source: CYC2008 curated catalogue

Subunits:
SIR2
SIR3
SIR4

Method: Affinity Capture-Western
References: PMID 15899856